MNXR111025: leucocyanidin,2-oxoglutarate:oxygen oxidoreductase

Reaction: 2-oxoglutarate (MNXM1368744) + (2R,3S,4S)-leucocyanidin (MNXM727079) + O2 (MNXM735438) = CO2 (MNXM13) + succinate (MNXM25) + (2S,3R)-dihydroquercetin (MNXM5678) + H2O (WATER)
Mass and charge balanced.
Compounds:
- 2-oxoglutarate (MNXM1368744; chebi:16810), C5H4O5, charge -2, SMILES O=C([O-])CCC(=O)C(=O)[O-]
- (2R,3S,4S)-leucocyanidin (MNXM727079; chebi:11412), C15H14O7, charge 0, SMILES OC1=CC(O)=C2C(=C1)O[C@H](C1=CC(O)=C(O)C=C1)[C@@H](O)[C@H]2O
- O2 (MNXM735438; chebi:15379), O2, charge 0, SMILES O=O
- CO2 (MNXM13; chebi:16526), CO2, charge 0, SMILES O=C=O
- succinate (MNXM25; chebi:30031), C4H4O4, charge -2, SMILES O=C([O-])CCC(=O)[O-]
- (2S,3R)-dihydroquercetin (MNXM5678; chebi:32330), C15H12O7, charge 0, SMILES O=C1C2=C(C=C(O)C=C2O)O[C@@H](C2=CC(O)=C(O)C=C2)[C@H]1O
- H2O (WATER; mnx:WATER), H2O, charge 0, SMILES [H]O[H]
EC numbers: 1.14.11.19 (Transferred entry: 1.14.20.4); 1.14.20.4 (anthocyanidin synthase)

The same reaction in each source database:
- KEGG R07366 (leucocyanidin,2-oxoglutarate:oxygen oxidoreductase): Leucocyanidin + 2-Oxoglutarate + Oxygen <=> cis-Dihydroquercetin + Succinate + CO2 + H2O
- ModelSEED rxn05094 (leucocyanidin,2-oxoglutarate:oxygen oxidoreductase; R07366): O2 + 2-Oxoglutarate + Resivit = H2O + CO2 + Succinate + cis-Dihydroquercetin
